A lipid-related gene of Homo sapiens (LIPID MAPS Proteome Database).

EC Number: 4.2.1.17
Summary: The protein encoded by this gene functions in the second step of the mitochondrial fatty acid beta-oxidation pathway. It catalyzes the hydration of 2-trans-enoyl-coenzyme A (CoA) intermediates to L-3-hydroxyacyl-CoAs. The gene product is a member of the hydratase/isomerase superfamily. It localizes to the mitochondrial matrix. Transcript variants utilizing alternative transcription initiation sites have been described in the literature. [provided by RefSeq, Jul 2008]
Catalytic Activity: (3S)-3-hydroxyacyl-CoA = trans-2(or 3)-enoyl- CoA + H(2)O.
Function: Straight-chain enoyl-CoA thioesters from C4 up to at least C16 are processed, although with decreasing catalytic rate.
Pathway: Lipid metabolism; fatty acid beta-oxidation.
Similarity: Belongs to the enoyl-CoA hydratase/isomerase family.
Subcellular Location: Mitochondrion matrix.
Subunit: Homohexamer; dimer of trimers.
Tissue Specificity: Liver, fibroblast, muscle. Barely detectable in spleen and kidney.
KEGG pathways: Carbon metabolism
GO function: enoyl-CoA hydratase activity (TAS)
GO process: cellular lipid metabolic process (TAS); fatty acid beta-oxidation (TAS); small molecule metabolic process (TAS)
GO component: extracellular vesicular exosome (IDA); mitochondrial matrix (TAS); mitochondrion (TAS)
Domains: ClpP/crotonase-like domain; Crotonase_core_superfam; Enoyl-CoA hydratase/isomerase, conserved site

This is ECHS1, enoyl CoA hydratase, short chain, 1, mitochondrial (Homo sapiens).